Organism: Homo sapiens

Complexes listed under this subunit:
- [this subunit] x2 [PDB; PDB:8jq0]

Subunit: Q6LCP1